Pathway figure: Schematic presentation that demonstrates a link between purinergic receptor-mediated signaling and cellular metabolic pathways
Paper: Glycolysis and oxidative phosphorylation are essential for purinergic receptor-mediated angiogenic responses in vasa vasorum endothelial cells. Martin Lapel, et al. Am J Physiol Cell Physiol. 2017 Jan 1;312(1):C56-C70. PMC5283894, F10

Caption: Schematic presentation that demonstrates a link between purinergic receptor-mediated signaling and cellular metabolic pathways. Stimulation of purinergic receptors (presumably P2 subtype and, to a lesser extent, P1 subtype) by extracellular ATP, MeSADP, and adenosine (Ado) results in activation of PI3K/Akt pathway, upregulation of glucose transporter-1 (GLUT-1), as well as metabolic enzymes involved in glycolysis [hexokinase (HK) phosphofructokinase (PFK) B3, and lactate dehydrogenase (LDH)] and oxidative phosphorylation (OXPHOS) [pyruvate dehydrogenase (PDH)-E1α, COX IV, succinate dehydrogenase (SDH), and F0F1ATP synthase]. As a result, activation of glycolysis and OXPHOS, and increase in mitochondrial Ca2+, can be observed in VVEC. P2R, P2 purinergic receptors; P1R, P1 purinergic receptors. Solid arrows indicate functional connection between proteins and pathways, dashed arrows indicate a cross talk between pathways, and dotted arrows indicate transport glucose and ATP and functional connection between Akt and its target proteins.
